Automatic matches of the figure's words to Homo sapiens gene names (unchecked): PAX5, TIGAR, HK2, PGD, F2, MYC, LDHA, SHMT2, IDH2, FH, TXN, SHD, SIRT4, GLS

Caption: Metabolic Pathways in Cardiac Myocytes During Hypoxia
Paper: Metabolic Adaptations and Therapies in Cardiac Hypoxia. Huili Li, et al. JACC Basic Transl Sci. 2025 Jun;10(6). PMC12230486, F4
Pathway figure: Metabolic Adaptations and Therapies in Cardiac Hypoxia
